Organism: Homo sapiens
Source: CollecTRI2
Regulator class: candidate transcription cofactor
Content: signed links from curated resources and from text mining of abstracts (ExTRI2); counts in brackets are statements of an increase or a decrease

Activated targets (31):
- SMYD3 (SET and MYND domain containing 3): ExTRI2; PMID 31455858
- ITGB1 (integrin subunit beta 1): ExTRI2; PMID 29038302
- GSTK1 (glutathione S-transferase kappa 1): ExTRI2; PMID 18476723
- IKBKB (inhibitor of nuclear factor kappa B kinase subunit beta): ExTRI2; PMID 21795997, 23906629
- CDH5 (cadherin 5): ExTRI2; PMID 27987332
- KLHL20 (kelch like family member 20): ExTRI2; PMID 37011832, 27200299
- CASP3 (caspase 3): ExTRI2; PMID 36720302
- KLHL3 (kelch like family member 3): ExTRI2 (7 up, 2 down); PMID 29869755, 35064051, 33432425, 36007890, 35179207, 37070483
- GSS (glutathione synthetase): ExTRI2; PMID 31001831
- GSR (glutathione-disulfide reductase): ExTRI2; PMID 31001831
- MMP9 (matrix metallopeptidase 9): ExTRI2; PMID 26021998
- MUL1 (mitochondrial E3 ubiquitin protein ligase 1): ExTRI2; PMID 37011832
- HPGDS (hematopoietic prostaglandin D synthase): ExTRI2; PMID 31001831
- DVL1 (dishevelled segment polarity protein 1): ExTRI2; PMID 32160521
- AQP2 (aquaporin 2): ExTRI2 (2 up, 0 down); PMID 25250572, 36007890
- ADCY1 (adenylate cyclase 1): ExTRI2; PMID 33279641
- PML (PML nuclear body scaffold): ExTRI2; PMID 31279627
- ULK1 (unc-51 like autophagy activating kinase 1): ExTRI2; PMID 26687681, 31279627
- AURKA (aurora kinase A): ExTRI2; PMID 23213400
- ZNF711 (ZFX family zinc finger ZNF711): ExTRI2; PMID 26188516
- CASP8 (caspase 8): ExTRI2; PMID 23142077
- KDR (kinase insert domain receptor): ExTRI2 (3 up, 0 down); PMID 28216678, 29271408
- ADCY6 (adenylate cyclase 6): ExTRI2; PMID 33279641
- RBX1 (ring-box 1): ExTRI2; PMID 20452971
- DAPK1 (death associated protein kinase 1): ExTRI2; PMID 31279627
- HIF1A (hypoxia inducible factor 1 subunit alpha): ExTRI2; PMID 31763849
- RAB18 (RAB18, member RAS oncogene family): ExTRI2; PMID 28499918
- BAX (BCL2 associated X, apoptosis regulator): ExTRI2; PMID 36720302
- KLHL12 (kelch like family member 12): ExTRI2; PMID 29472636
- ADCY5 (adenylate cyclase 5): ExTRI2; PMID 33279641
- TNFAIP1 (TNF alpha induced protein 1): ExTRI2; PMID 25288732

Repressed targets (60):
- KAT5 (lysine acetyltransferase 5): ExTRI2; PMID 18397884
- OGT (O-linked N-acetylglucosamine (GlcNAc) transferase): ExTRI2 (0 up, 3 down); PMID 28280036
- BRMS1 (BRMS1 transcriptional repressor and anoikis regulator): ExTRI2; PMID 22085717
- GMCL1 (germ cell-less 1, spermatogenesis associated): ExTRI2; PMID 19638449
- STK39 (serine/threonine kinase 39): ExTRI2 (0 up, 2 down); PMID 35064051, 28178566, 29263298
- RHOA (ras homolog family member A): ExTRI2 (3 up, 4 down); PMID 31216194, 30287810, 29088697, 28499918, 30967423, 23040068, 29550478, 34518307 and 1 more
- ACTN1 (actinin alpha 1): ExTRI2 (0 up, 2 down); PMID 30990797
- ARHGEF5 (Rho guanine nucleotide exchange factor 5): ExTRI2; PMID 19261606
- LATS1 (large tumor suppressor kinase 1): ExTRI2; PMID 32460168
- SETD2 (SET domain containing 2, histone lysine methyltransferase): ExTRI2; PMID 37575477
- RHOT2 (ras homolog family member T2): ExTRI2; PMID 28839075
- ACTN4 (actinin alpha 4): ExTRI2; PMID 30990797
- EGLN1 (egl-9 family hypoxia inducible factor 1): ExTRI2; PMID 31763849
- TXN (thioredoxin): ExTRI2; PMID 19638449
- AREG (amphiregulin): ExTRI2 (0 up, 2 down); PMID 29550478, 34803491
- UGDH (UDP-glucose 6-dehydrogenase): ExTRI2; PMID 19638449
- ESR1 (estrogen receptor 1): ExTRI2; PMID 18414007, 25766326
- ABCA1 (ATP binding cassette subfamily A member 1): ExTRI2 (0 up, 2 down); PMID 29777060
- TXNRD1 (thioredoxin reductase 1): ExTRI2; PMID 34673143
- KCNJ1 (potassium inwardly rectifying channel subfamily J member 1): ExTRI2; PMID 27378813, 23576762
- EZR (ezrin): ExTRI2; PMID 23308193
- GNG5 (G protein subunit gamma 5): ExTRI2; PMID 33847741
- AKR1C1 (aldo-keto reductase family 1 member C1): ExTRI2; PMID 19638449
- RHOBTB2 (Rho related BTB domain containing 2): ExTRI2; PMID 18374159, 15107402, 29768694
- NFE2L2 (NFE2 like bZIP transcription factor 2): ExTRI2 (4 up, 21 down); PMID 34036379, 34193016, 25114896, 24596130, 20486766, 15282312, 36720302, 22129749 and 36 more
- CD274 (CD274 molecule): ExTRI2 (2 up, 5 down); PMID 38142436, 36198437, 38101867, 31044422, 37906282, 31270456
- WNK4 (WNK lysine deficient protein kinase 4): ExTRI2 (0 up, 10 down); PMID 24821705, 26490675, 35064051, 23838290, 25788573, 26152401, 23962426, 29263298 and 6 more
- MAP1S (microtubule associated protein 1S): ExTRI2; PMID 18680552
- PDCD4 (programmed cell death 4): ExTRI2; PMID 25882842
- KLHL2 (kelch like family member 2): ExTRI2; PMID 19859546, 26607111
- NQO1 (NAD(P)H quinone dehydrogenase 1): ExTRI2 (2 up, 6 down); PMID 16785233, 36720302, 28938631, 36007890, 19638449, 31178131, 31001831
- BATF (basic leucine zipper ATF-like transcription factor): ExTRI2; PMID 24863065
- ACLY (ATP citrate lyase): ExTRI2 (0 up, 3 down); PMID 27664236
- KEAP1 (kelch like ECH associated protein 1): ExTRI2 (0 up, 2 down); PMID 30473361, 15282312, 36007890, 15572695, 18618599, 27621311, 29913224, 37714439 and 5 more
- HDAC6 (histone deacetylase 6): ExTRI2; PMID 28599312
- CDC20 (cell division cycle 20): ExTRI2; PMID 27780719
- MRPL12 (mitochondrial ribosomal protein L12): ExTRI2; PMID 37526061
- HMOX1 (heme oxygenase 1): ExTRI2 (2 up, 3 down); PMID 36720302, 28938631, 31178131, 31001831, 24844779
- CDKN1A (cyclin dependent kinase inhibitor 1A): ExTRI2; PMID 30872636
- NOS3 (nitric oxide synthase 3): ExTRI2 (0 up, 2 down); PMID 35493997
- MSN (moesin): ExTRI2; PMID 23308193
- IRS1 (insulin receptor substrate 1): ExTRI2; PMID 31515271
- WNK3 (WNK lysine deficient protein kinase 3): ExTRI2 (1 up, 1 down); PMID 23838290, 36720302
- SLC12A3 (solute carrier family 12 member 3): ExTRI2 (3 up, 9 down); PMID 34878901, 35011657, 35064051, 24821705, 25250572, 30089030, 35532068, 36861484 and 6 more
- GLI1 (GLI family zinc finger 1): ExTRI2; PMID 34193016
- BECN1 (beclin 1): ExTRI2 (0 up, 2 down); PMID 33977871
- STAT3 (signal transducer and activator of transcription 3): ExTRI2; PMID 28280036
- DAXX (death domain associated protein): ExTRI2 (0 up, 2 down); PMID 28216678, 16524876
- ARHGDIA (Rho GDP dissociation inhibitor alpha): ExTRI2 (1 up, 1 down); PMID 32876072
- DDOST (dolichyl-diphosphooligosaccharide--protein glycosyltransferase non-catalytic subunit): ExTRI2; PMID 32657776
- MAP1B (microtubule associated protein 1B): ExTRI2; PMID 18680552
- WNK1 (WNK lysine deficient protein kinase 1): ExTRI2 (0 up, 5 down); PMID 26152401, 25788573, 24821705, 33682442, 23387299, 29511623, 23838290, 26863326 and 2 more
- GCLC (glutamate-cysteine ligase catalytic subunit): ExTRI2 (0 up, 2 down); PMID 28938631, 31178131
- STK17A (serine/threonine kinase 17a): ExTRI2; PMID 35194034
- PTPA (protein phosphatase 2 phosphatase activator): ExTRI2; PMID 23135275
- UNC119 (unc-119 lipid binding chaperone): ExTRI2; PMID 31696965
- BCL6 (BCL6 transcription repressor): ExTRI2; PMID 24863065
- RAC1 (Rac family small GTPase 1): ExTRI2 (4 up, 3 down); PMID 30515933, 32346533, 34518307
- FLNC (filamin C): ExTRI2; PMID 23308193
- GRIK2 (glutamate ionotropic receptor kainate type subunit 2): ExTRI2; PMID 17062563

Targets with no sign in the literature, given a positive sign by the database's default rules (67):
- PDE5A (phosphodiesterase 5A): ExTRI2; PMID 38196837
- PLK1 (polo like kinase 1): ExTRI2; PMID 24067371, 23455478, 23907128
- NPR1 (natriuretic peptide receptor 1): ExTRI2; PMID 24840293
- RHOBTB1 (Rho related BTB domain containing 1): ExTRI2; PMID 38196837
- AURKB (aurora kinase B): ExTRI2; PMID 19995937
- KBTBD13 (kelch repeat and BTB domain containing 13): ExTRI2; PMID 30990797
- LZTR1 (leucine zipper like post translational regulator 1): ExTRI2; PMID 37626065
- BRD4 (bromodomain containing 4): ExTRI2; PMID 28805821
- BCL2L1 (BCL2 like 1): ExTRI2; PMID 22743616
- OSR1 (odd-skipped related transcription factor 1): ExTRI2; PMID 28178566
- PCNA (proliferating cell nuclear antigen): ExTRI2; PMID 28429677
- KLHL15 (kelch like family member 15): ExTRI2; PMID 33199366
- PLS3 (plastin 3): ExTRI2; PMID 34031387
- BCL2 (BCL2 apoptosis regulator): ExTRI2; PMID 22743616
- TRAF2 (TNF receptor associated factor 2): ExTRI2; PMID 23142077
- NRP1 (neuropilin 1): ExTRI2; PMID 28216678
- LRRC41 (leucine rich repeat containing 41): ExTRI2; PMID 22709582
- BMI1 (BMI1 proto-oncogene, polycomb ring finger): ExTRI2; PMID 15897469
- TCOF1 (treacle ribosome biogenesis factor 1): ExTRI2; PMID 26399832
- ATG14 (autophagy related 14): ExTRI2; PMID 25821988
- AXL (AXL receptor tyrosine kinase): ExTRI2; PMID 36445254
- HNRNPK (heterogeneous nuclear ribonucleoprotein K): ExTRI2; PMID 34857003
- CCNE1 (cyclin E1): ExTRI2; PMID 37398376, 31636116
- SQSTM1 (sequestosome 1): ExTRI2; PMID 28380357, 28834760, 35883891
- EIF4EBP1 (eukaryotic translation initiation factor 4E binding protein 1): ExTRI2; PMID 37398376
- RCBTB1 (RCC1 and BTB domain containing protein 1): ExTRI2; PMID 19256485
- FGFR4 (fibroblast growth factor receptor 4): ExTRI2; PMID 32555680
- SPOP (speckle type BTB/POZ protein): ExTRI2; PMID 36604567, 30244836, 32355326, 27200299, 37293018, 37926283
- KCTD11 (potassium channel tetramerization domain containing 11): ExTRI2; PMID 25974686
- EPS15 (epidermal growth factor receptor pathway substrate 15): ExTRI2; PMID 27008177
- POLR2A (RNA polymerase II subunit A): ExTRI2; PMID 35687106
- BRD2 (bromodomain containing 2): ExTRI2; PMID 28805821
- DDIT3 (DNA damage inducible transcript 3): ExTRI2; PMID 24990631, 23213463
- EGFR (epidermal growth factor receptor): ExTRI2; PMID 36445254, 22219362
- CTNNB1 (catenin beta 1): ExTRI2; PMID 32716006
- DPPA2 (developmental pluripotency associated 2): ExTRI2; PMID 33862460
- RHOB (ras homolog family member B): ExTRI2; PMID 29358211
- SPHK1 (sphingosine kinase 1): ExTRI2; PMID 31652307
- EIF3D (eukaryotic translation initiation factor 3 subunit D): ExTRI2; PMID 31280863
- CD22 (CD22 molecule): ExTRI2; PMID 32341059
- KBTBD2 (kelch repeat and BTB domain containing 2): ExTRI2; PMID 27708159
- BRD3 (bromodomain containing 3): ExTRI2; PMID 28805821
- IBTK (inhibitor of Bruton tyrosine kinase): ExTRI2; PMID 35216159
- KLHL40 (kelch like family member 40): ExTRI2; PMID 30990797
- DLL4 (delta like canonical Notch ligand 4): ExTRI2; PMID 28216678
- SOX9 (SRY-box transcription factor 9): ExTRI2; PMID 33173725
- ARMC5 (armadillo repeat containing 5): ExTRI2; PMID 32023208
- RAPSN (receptor associated protein of the synapse): ExTRI2; PMID 19158078
- NOTCH1 (notch receptor 1): ExTRI2; PMID 28216678
- NFATC1 (nuclear factor of activated T cells 1): ExTRI2; PMID 30837587
- CORO7 (coronin 7): ExTRI2; PMID 24768539
- MYC (MYC proto-oncogene, bHLH transcription factor): ExTRI2; PMID 33567269
- KLHL17 (kelch like family member 17): ExTRI2; PMID 17062563
- SPOPL (speckle type BTB/POZ protein like): ExTRI2; PMID 27008177
- KCTD6 (potassium channel tetramerization domain containing 6): ExTRI2; PMID 22573887, 27621083
- PPP2R1A (protein phosphatase 2 scaffold subunit Aalpha): ExTRI2; PMID 35493997
- MIR455 (microRNA 455): ExTRI2; PMID 28938631
- DRD4 (dopamine receptor D4): ExTRI2; PMID 18303015
- IL31RA (interleukin 31 receptor A): ExTRI2; PMID 20486766
- HCN2 (hyperpolarization activated cyclic nucleotide gated potassium and sodium channel 2): ExTRI2; PMID 37558490
- KCTD15 (potassium channel tetramerization domain containing 15): ExTRI2; PMID 25974686
- ATF2 (activating transcription factor 2): ExTRI2; PMID 29996942, 31964530, 34436790
- GLIS3 (GLIS family zinc finger 3): ExTRI2; PMID 21543335
- MCM3 (minichromosome maintenance complex component 3): ExTRI2; PMID 27621311
- PALB2 (partner and localizer of BRCA2): ExTRI2; PMID 26649820
- ZBTB3 (zinc finger and BTB domain containing 3): ExTRI2; PMID 31911863
- PPARG (peroxisome proliferator activated receptor gamma): ExTRI2; PMID 23040068

Regulator: CUL3 (cullin 3)
